Inhibition of pyruvate dehydrogenase kinase leading to hepatocellular adenomas and carcinomas
Homo sapiens pathway, WikiPathways WP5665
Classified as: liver disease pathway

Molecular Adverse Outcome Pathway for AOP 108, "Inhibition of pyruvate dehydrogenase kinase leading to hepatocellular adenomas and carcinomas (in mouse and rat)". Key Event nodes and the relationships between them are from AOP-Wiki RDF 97191db (2026-08-01); the green pathway nodes are the molecular pathways mapped to each Key Event and approved in the molAOP Builder (snapshot 2026-08-13). The source AOP was developed in a non-human species; the mapped molecular pathways are human.

Steps of the pathway:
- KE724: Inhibition, Pyruvate dehydrogenase kinase (PDK) enzyme -> KE726: Increased, Induction of pyruvate dehydrogenase (PDH)
- KE726: Increased, Induction of pyruvate dehydrogenase (PDH) -> KE769: Increase, Oxidative metabolism
- KE769: Increase, Oxidative metabolism is linked to [Oxidative phosphorylation]
- KE769: Increase, Oxidative metabolism -> KE209: Peptide Oxidation
- KE209: Peptide Oxidation is linked to [Oxidative stress response]
- KE209: Peptide Oxidation is linked to [Molecular pathway for oxidative stress]
- KE209: Peptide Oxidation -> KE768: Increase, Cytotoxicity
- KE768: Increase, Cytotoxicity is linked to [Apoptosis]
- KE768: Increase, Cytotoxicity -> KE719: Increase, hepatocellular adenomas and carcinomas
- KE719: Increase, hepatocellular adenomas and carcinomas is linked to [Hepatitis C and hepatocellular carcinoma]
- KE719: Increase, hepatocellular adenomas and carcinomas is linked to [ncRNAs in Wnt signaling in hepatocellular carcinoma]

Linked pathways: ncRNAs in Wnt signaling in hepatocellular carcinoma; Molecular pathway for oxidative stress; Apoptosis; Oxidative stress response; Oxidative phosphorylation; Hepatitis C and hepatocellular carcinoma
Notes on components:
- [ncRNAs in Wnt signaling in hepatocellular carcinoma]: molAOP Builder mapping: medium confidence, causative connection; assessment relationship=causative, basis=likely, specificity=includes, coverage=minor; approved 2026-07-29T16:49:16.832404
- [Molecular pathway for oxidative stress]: molAOP Builder mapping: high confidence, responsive connection; assessment relationship=responsive, basis=likely, specificity=includes, coverage=keysteps; approved 2026-07-29T16:51:24.934388
- [Apoptosis]: molAOP Builder mapping: high confidence, responsive connection; assessment relationship=responsive, basis=likely, specificity=includes, coverage=keysteps; approved 2026-08-11T12:29:45.949817
- [Oxidative stress response]: molAOP Builder mapping: high confidence, other connection; assessment relationship=bidirectional, basis=known, specificity=includes, coverage=keysteps; approved 2026-07-29T16:51:24.934460
- [Oxidative phosphorylation]: molAOP Builder mapping: high confidence, causative connection; assessment relationship=causative, basis=likely, specificity=specific, coverage=keysteps; approved 2026-07-29T16:49:12.345888
- [Hepatitis C and hepatocellular carcinoma]: molAOP Builder mapping: medium confidence, undefined connection; assessment relationship=unclear, basis=likely, specificity=includes, coverage=minor; approved 2026-07-29T16:49:20.104869
References:
- Martens M et al. (2022) Providing Adverse Outcome Pathways from the AOP-Wiki in a Semantic Web Format to Increase Usability and Accessibility of the Content Appl In Vitro Toxicol. PMID 35388368
- Martens M et al. (2018) Introducing WikiPathways as a Data-Source to Support Adverse Outcome Pathways for Regulatory Risk Assessment of Chemicals and Nanomaterials Front Genet. PMID 30622555